Oxalate degradation in Rhodopseudomonas palustris (strain HaA2)

Class: Metabolic intermediate degradation

Sub-pathway: CO(2) and formate from oxalate
Step 1 of 2: Formyl-CoA:oxalate CoA-transferase, gene frc (RPB_3427), UniProt Q2IUI7, EC 2.8.3.16
  formyl-CoA + oxalate = oxalyl-CoA + formate [RHEA:16545]
  Evidence for the pathway: by sequence model
